An enzyme

Reaction:
- 2 chlorogenate = 3,5-dicaffeoylquinate + quinate

Reactions in KEGG:
- 2 Chlorogenate <=> 3,5-Dicaffeoylquinate + Quinate (R13431)

Substrates:
- chlorogenate

Products:
- 3,5-dicaffeoylquinate; quinate

Name of this enzyme: chlorogenate caffeoyltransferase
EC 2.3.1.324
Class: Transferases > Acyltransferases > Transferring groups other than aminoacyl groups
Systematic name: chlorogenate:chlorogenate 3-O-caffeoyltransferase
Also called: CCT (gene name)

Comment:
- The enzyme has been purified from Solanum lycopersicum (tomato) fruits. In the vacuole, at pH 4-5, it produces 3,5-dicaffeoylquinic acid from cholorgenic acid. In the cytoplasm, at pH 6-7, it can use aromatic acyl-CoAs as donors and catalyses the reaction of EC 2.3.1.99 (quinate O-hydroxycinnamoyltransferase). The initial product, 3,5-dicaffeoylquinic acid, undergoes spontaneous acyl migration to form 4,5-dicaffeoylquinic acid. Small amounts of 1,5-dicaffeoylquinic acid are formed as a byproduct.

Orthologs:
- chlorogenate caffeoyltransferase (CCT, K27987)

History:
- EC 2.3.1.324 created 2024

References:
- Moglia A et al. Dual catalytic activity of hydroxycinnamoyl-coenzyme A quinate transferase from tomato allows it to moonlight in the synthesis of both mono- and dicaffeoylquinic acids. Plant Physiol 166:1777-87 (2014) PMID:25301886
